Organism: Frankia alni (strain DSM 45986 / CECT 9034 / ACN14a)

Sub-pathway: chorismate from D-erythrose 4-phosphate and phosphoenolpyruvate
Step 7 of 7: Chorismate synthase, gene aroC (FRAAL5247), UniProt Q0RF70, EC 4.2.3.5
  5-O-(1-carboxyvinyl)-3-phosphoshikimate = chorismate + phosphate [RHEA:21020]
  Cofactors: FMNH2
  Evidence for the pathway: by sequence model

Pathway: chorismate biosynthesis (metabolic intermediate biosynthesis) in Frankia alni (strain DSM 45986 / CECT 9034 / ACN14a).
